1-isopentadecanoyl-sn-glycerol 3-phosphate (cpd15674) in ModelSEED biochemistry

formula C18H36O7P, charge -1, mass 395.0

Formed in:
- Glycerol-3-phosphate + fa3coa <=> CoA + 1-isopentadecanoyl-sn-glycerol 3-phosphate (rxn10208, EC 2.3.1.15)
Consumed in:
- fa3coa + 1-isopentadecanoyl-sn-glycerol 3-phosphate <=> CoA + H+ + 1,2-diisopentadecanoyl-sn-glycerol 3-phosphate (rxn10217, EC 2.3.1.51)